Role of macrophages in hepatitis C virus infection-associated inflammation
Mononuclear phagocyte system in hepatitis C virus infection. Yu Yang, et al. World J Gastroenterol. 2018 Nov 28;24(44):4962-4973. PMC6262249, F2

Role of macrophages in hepatitis C virus infection-associated inflammation. During hepatitis C virus (HCV) infection, macrophages are the main source of the proinflammatory cytokines [interleukin (IL)-1β, IL-18, tumor necrosis factor (TNF)-α, and IL-6] and the anti-inflammatory IL-10. The production of IL-1β and IL-18 requires two signals, which are initiated by the uptake of intact HCV particles. Signal 1: Following dendritic cell-specific intercellular adhesion molecule-3-grabbing non-integrin-mediated endocytosis, the HCV genome is released into cytoplasm and the uridine-rich HCV RNA is recognized by endosomal Toll-like receptor 7 (TLR7). This recognition leads to pro-IL-1β and IL-18 production in a myeloid differentiation primary response gene 88 and nuclear factor-κB (NFκB)-dependent manner. Signal 2: Pro IL-1β and IL-18 become activated in this pathway. HCV p7, an ion channel protein, promotes potassium efflux that activates the nucleotide-binding oligomerization domain-like receptor family pyrin domain containing 3 (NLRP3) inflammasome. Utilizing apoptosis-associated speck-like protein containing a CARD as an adaptor protein, NLRP3 activates caspase-1, which induces the maturation of pro-IL-1β and pro-IL-18 into their active forms. HCV core and NS3 proteins interact with TLR1 or TLR6 and TLR2 to activate NFκB, which results in the production of TNF-α, IL-6, and IL-10. Additionally, HCV particles can also be recognized by TLR7/8, inducing TNF-α production. TLR tolerance is a protection mechanism against uncontrolled inflammation. In HCV infection, it can be abrogated by interferon-γ through NF-κB signaling, leading to the production of high levels of proinflammatory cytokines. HCV: Hepatitis C virus; HCVc: HCV core protein; IL: Interleukin; TLR: Toll-like receptor; TNF-α: Tumor necrosis factor α; DC-SIGN: Dendritic cell-specific intercellular adhesion molecule-3-grabbing non-integrin; TLR: Toll-like receptor; MYD88: Myeloid differentiation primary response gene 88; NF-κB: Nuclear factor-κB; NLRP3: Nucleotide-binding oligomerization domain-like receptor family pyrin domain containing 3; ASC: Apoptosis-associated speck-like protein containing a CARD; NS3: Nonstructural protein 3; IFN-γ: Interferon-γ.

Candidate Homo sapiens genes, from OCR of the figure and alias matching: TLR2, TLR1, TLR8, TLR7, NLRP3, MYD88, IL1B, IL6
